Pathway figure: Therapeutic strategies to reduce TAM accumulation in the TME
Paper: Enhancing natural killer cell anti-tumour activity through macrophage manipulation. Natasha Palmer, et al. Front Immunol. 2025;16(NA). PMC12426019, F3
Text mining of the figure suggests these Homo sapiens genes: CSF1, CCR2, CCL2

Caption: Therapeutic strategies to reduce TAM accumulation in the TME. Approaches to target TAM recruitment and survival to limit their accumulation in the TME include: inhibition of the colony-stimulating factor 1 receptor (CSF1R) pathway (through genetic knockout (CSF1R KO) or pharmacological inhibition using CSF1R inhibitor BLZ945) (top); disruption of the CCL2-CCR2 axis using anti-CCL2 antibodies or CCR2 antagonists (centre); chimeric antigen receptor (CAR)-T cells engineered to recognise the TAM marker folate receptor β (FRβ) (bottom). Collectively, these strategies contribute to reduced TAM accumulation in the TME, potentially enhancing anti-tumour immunity
